Organism: Yersinia pseudotuberculosis IP 32953
Source: CollecTF

Repressed targets (3):
Operon YPTB2860 to YPTB2858
  - YPTB2860: site ATAGTTGAGTGAATTACTAGGTTAA at NC_006155.1:3386234-3386258, Ad-hoc qualitative phenotype observation, PSSM site search, qRT-PCR [RNA], RNA-Seq, PMID 24945271; site ATAGTTGACTAAAACACTCAAGAAT at NC_006155.1:3386209-3386233, Ad-hoc qualitative phenotype observation, PSSM site search, qRT-PCR [RNA], RNA-Seq, PMID 24945271
  - YPTB2859
  - YPTB2858

Regulon: IscR regulon
Regulator gene: Q667Y0
